Diagram of androgen production and subsequent signaling through the androgen receptor
Second-Generation Antiandrogens: From Discovery to Standard of Care in Castration Resistant Prostate Cancer. Meghan A. Rice, et al. Front Oncol. 2019;9:801. PMC6723105, Figure 1

Diagram of androgen production and subsequent signaling through the androgen receptor. Testosterone (T) is produced in the testes and adrenal glands. Testosterone is then converted to its most common and active metabolite, dihydrotestosterone (DHT) by 5α-reductase. Androgens, usually DHT, bind to the androgen receptor (AR), dissociating chaperone proteins, members of the heat shock protein family HSP27 and HSP70. Ligand-bound AR molecules homodimerize and translocate to the nucleus where they bind to androgen response elements (ARE), and act as transcription factors to signal downstream targets. Second-generation antiandrogens are illustrated at their points of pathway disruption; Abiraterone acetate prevents androgen biosynthesis, and Enzalutamide, Apalutamide and Darolutamide prevent AR translocation to the nucleus.
